Xanthatin
KEGG compound C09601

Properties
Formula: C15H18O3
Exact mass: 246.1256
Mol weight: 246.30

Classification
Lipids > PR  Prenol lipids > PR01 Isoprenoids > PR0103 C15 isoprenoids (sesquiterpenes) > PR010339 Xanthane sesquiterpenoids
Phytochemical compounds > Terpenoids > Sesquiterpenoids (C15) > Guaianolide

Cross-references
CAS: 26791-73-1
PubChem: 11792
KNApSAcK: C00003394
NIKKAJI: J21.277F
